Target: MAPK11
Organism: Homo sapiens
Identifier: Q15759
Protein name: Mitogen-activated protein kinase 11

Regulation collected from pathway and interaction resources:
MAP2K6 (Dual specificity mitogen-activated protein kinase kinase 6) activates MAPK11 [ACSN, Cui2007, KEGG-MEDICUS, NCI-PID, Reactome, SIGNOR, SPIKE, SignaLink3, Wang, iPTMnet; PMID 11274345, 12738796, 18855897, 21614932, 11727828, 18291705, 8622669, 9362518, 9790884, 9430721, 8621675, 11242034, 23331499]
MAP2K3 (Dual specificity mitogen-activated protein kinase kinase 3) activates MAPK11 [ACSN, Cui2007, KEGG-MEDICUS, NCI-PID, Reactome, SignaLink3, Wang, dbPTM; PMID 11274345, 12738796, 18855897, 21614932, 11704645, 14724572, 18291705, 11242034, 23331499, 18083107, 19369195]
MAPK11 (Mitogen-activated protein kinase 11) activates (majority of sources) or inhibits MAPK11 [HINT, PhosphoSite, SIGNOR, SPIKE, iPTMnet; PMID 19622861, 26976637, 15735648]
ESR2 (Estrogen receptor beta) activates MAPK11 [HPRD, NCI-PID, Wang; PMID 11579095, 17535799]
SYK (Tyrosine-protein kinase SYK) activates MAPK11 [NCI-PID, Wang; PMID 12038794, 8636072]
DUSP1 (Dual specificity protein phosphatase 1) inhibits MAPK11 [ACSN, Cui2007, InnateDB, Wang; PMID 11359773]
DUSP10 (Dual specificity protein phosphatase 10) inhibits MAPK11 [ACSN, Cui2007, HPRD, InnateDB, Wang; PMID 11359773]
DUSP16 (Dual specificity protein phosphatase 16) inhibits MAPK11 [ACSN, HPRD, Wang; PMID 11359773]
DUSP6 (Dual specificity protein phosphatase 6) inhibits MAPK11 [ACSN, Wang; PMID 11359773]
DUSP8 (Dual specificity protein phosphatase 8) inhibits MAPK11 [NCI-PID, Wang; PMID 8910287]
EEF2K (Eukaryotic elongation factor 2 kinase) acts on MAPK11 [HPRD, PhosphoPoint; PMID 12171600]
MAP2K4 (Dual specificity mitogen-activated protein kinase kinase 4) activates MAPK11 [Cui2007, InnateDB, KEGG-MEDICUS, Wang; PMID 12788955]
MAP3K12 (Mitogen-activated protein kinase kinase kinase 12) activates MAPK11 [NCI-PID, Wang; PMID 8798750]
MAPKAPK5 (MAP kinase-activated protein kinase 5) acts on MAPK11 [HPRD, InnateDB, PhosphoPoint; PMID 9628874]
RPS6KA5 (Ribosomal protein S6 kinase alpha-5) acts on MAPK11 [HPRD, PhosphoPoint; PMID 9687510]
SPAG9 (C-Jun-amino-terminal kinase-interacting protein 4) activates MAPK11 [SIGNOR; PMID 17074887]
Signalling regulators without a cited paper, each activates MAPK11: BLK, CCL2, CCM2, CD40, CD40LG, CDC42, CYBA, CYBB, FGR, FYN, GNB1, GNG2, HCK, IL2, IL2RA, IL2RB, IL2RG, JAK1, JAK3, KDR, LCK, LYN, MAP3K1, MAP3K3, NCF1, NCF2, NCF4, NOX1, NOX3, PAK1, PAK2, PAK3, PGR, RAC1, RALA, RALB, SHC1, SHC2, SHC3, SRC, TRAF2, TRAF6, VEGFA, YES1, ZAP70 [Wang]; MAP2K1, MAP2K2 [KEGG-MEDICUS]; MAP2K7 [KEGG-MEDICUS, Wang]
Signalling regulators without a cited paper, each inhibits MAPK11: DUSP14, DUSP2, DUSP3, DUSP4, DUSP5, DUSP7, DUSP9, PIK3CA, PIK3R1, PTPN5, PTPN7, PTPRR [Wang]
ZBTB7A (Zinc finger and BTB domain-containing protein 7A) induces transcription of MAPK11 [ExTRI, NTNU.Curated; PMID 23807508]
hsa-miR-122a;hsa-miR-122 targets the mRNA of MAPK11 [miRTarBase; PMID 19296470]
Small molecules without a cited paper, each acts on MAPK11: 11167602, 216239 [CancerDrugsDB]
BANCR acts on MAPK11 [ncRDeathDB; PMID 25661343]
Phosphorylation at Thr180 by MAP2K3 [NCI-PID, Reactome, dbPTM; PMID 11704645, 14724572, 18291705]; MAPK11 [RLIMS-P, SIGNOR; PMID 26976637]
Phosphorylation at Tyr182 by MAP2K3 [NCI-PID, Reactome, dbPTM; PMID 11704645, 14724572, 18291705, 18083107, 19369195]
Phosphorylation at Thr241 by MAPK11 [PhosphoSite, RLIMS-P; PMID 26976637]
Phosphorylation at Ser243 by MAPK11 [SIGNOR; PMID 26976637]
Phosphorylation at Ser261 by MAPK11 [PhosphoSite, SIGNOR; PMID 26976637]

Intercellular roles and location: intracellular, receptor
NetPath pathways: Interleukin-4 (IL-4); T Cell Receptor (TCR)
SignaLink pathways: Receptor tyrosine kinase; Toll-like receptor